A KEGG ortholog group

Pathways
* Plant-pathogen interaction (map04626)

Functional classification
* KEGG Orthology (KO) > Brite Hierarchies > Protein families: metabolism > Protein kinases
* Protein kinases > Serine/threonine kinases: Other > Other

This ortholog is serine/threonine-protein kinase Pto.
KEGG ortholog K13435
Symbol: PTO

References
* Jia Y et al. Alleles of Pto and Fen occur in bacterial speck-susceptible and fenthion-insensitive tomato cultivars and encode active protein kinases. Plant Cell 9:61-73 (1997) PMID:9014365
